NBR1: pathway-derived functional interactions
Reactome functional interaction network. Organism: Homo sapiens.

NBR1 is acted on by [activation] EPAS1.
NBR1 is functionally linked, without direction, to [same complex, shared input] ATM, MAP1LC3B, PEX5, SQSTM1.